Reaction: 1-alkyl 2-lysoglycerol 3-phosphocholine + R total 2 position = 1-alkyl 2-acylglycerol 3-phosphocholine + H2O
Not balanced or not checked.

The same reaction in each source database:
- BiGG: H+ + R total 2 position + 1-alkyl 2-lysoglycerol 3-phosphocholine = H2O H2O + 1-alkyl 2-acylglycerol 3-phosphocholine

Names: Phospholipase A2

Source identifiers: BiGG PLA2_cho
MetaNetX MNXR138709
